Data on one enzyme class from the literature (BRENDA)
Reaction: phenylhydrazine + (S)-ureidoglycolate = 1-[(1S)-hydroxy-2-oxo-2-(2-phenylhydrazinyl)ethyl]urea + H2O

Natural substrates and products:
- (S)-ureidoglycolate + phenylhydrazine -> ureidoglycoylphenylhydrazide (product: the product decomposes non-enzymatically to glyoxylate and urea); Phaseolus vulgaris, Cicer arietinum [Munoz 2011]
- phenylhydrazine + (S)-ureidoglycolate -> 1-[(1S)-hydroxy-2-oxo-2-(2-phenylhydrazinyl)ethyl]urea + H2O; Phaseolus vulgaris, Cicer arietinum [Munoz 2011]

Substrates and products:
- enzyme catalyses the transfer of the ureidoglycolyl group to phenylhydrazine to produce ureidoglycolyl phenylhydrazide, which may degrade non-enzymatically to glyoxylate phenylhydrazone and urea; Phaseolus vulgaris, Cicer arietinum [Munoz 2011]
- ureidoglycolate + phenylhydrazine -> ureidoglycolyl phenylhydrazide + H2O (reaction requires phenylhydrazine, no production of glyoxylate; product: product is detected as its two-electron oxidized hydrazine derivative); Phaseolus vulgaris, Cicer arietinum [Munoz 2011]

KM:
- 4 mM for phenylhydrazine (at pH 7.8 and 22°C); Cicer arietinum [Munoz 2011]
- 4 mM for phenylhydrazine (pH 7.8, 30°C); Cicer arietinum [Munoz 2011]
- 8.5 mM for phenylhydrazine (at pH 7.8 and 22°C); Phaseolus vulgaris [Munoz 2011]
- 8.5 mM for phenylhydrazine (pH 7.8, 30°C); Phaseolus vulgaris [Munoz 2011]

Enzyme: EC 2.3.2.B3: phenylhydrazine ureidoglycolyl transferase.
Class: Transferases > Acyltransferases > Aminoacyltransferases
Synonyms: ureidoglycolate urea-lyase
Protein:
- chickpea; Cicer arietinum [Munoz 2011]
- french bean; Phaseolus vulgaris [Munoz 2011]
Names used:
- ureidoglycolate urea-lyase; Phaseolus vulgaris, Cicer arietinum [Munoz 2011]

References:
[Munoz 2011] Munoz, A.; Bannenberg, G.L.; Montero, O.; Cabello-Diaz, J.M.; Piedras, P.; Pineda, M. An alternative pathway for ureide usage in legumes: enzymatic formation of a ureidoglycolate adduct in Cicer arietinum and Phaseolus vulgaris (2011), J. Exp. Bot., 62, 307-318.